NUS1: pathway-derived functional interactions
Reactome functional interaction network. Organism: Homo sapiens.

- NUS1 is functionally linked, without direction, to [same complex] DHDDS.